Candidate Homo sapiens genes, from OCR of the figure and alias matching: MTOR, ARG1, FAS

Caption: Metabolic pathways in macrophage activation. Macrophages are the key players involved in adipose tissue homeostasis. Under obese conditions, there is an influx of pro-inflammatory macrophages (M1). M1 macrophages have increased HIF1α levels that result in increased glycolysis and engagement of the pentose phosphate pathway (PPP). M1 macrophages have increased iNOS levels and secrete various pro-inflammatory cytokines like TNF-α. During normal homeostasis, adipose tissue is enriched with alternatively activated macrophages (M2) that rely mostly on oxidative phosphorylation for its energy requirements. Increased PPARγ and PGC1-β regulates lipid metabolism with increased fatty acid oxidation (FAO). mTOR also plays a crucial role in modulating lipid metabolism and oxidative phosphorylation. M2 macrophages are characterized by Arg-1 expression and anti-inflammatory cytokines like IL-10.
Paper: Instruction of Immunometabolism by Adipose Tissue: Implications for Cancer Progression. Remya Raja, et al. Cancers (Basel). 2021 Jul;13(13):3327. PMC8267940, F4
Pathway figure: Instruction of Immunometabolism by Adipose Tissue: Implications for Cancer Progression
